cpa6 (ZFIN:ZDB-GENE-091204-331)
Organism: Danio rerio
Type: Gene Ontology causal activity model

Annotated activities:
- cpa6 has carboxypeptidase activity [direct assay: PMID 20885977]